Organism: Homo sapiens

Complexes listed under this subunit:
1. O19712, [this subunit], CD74 [PDB; PDB:9ejh]
2. INS, [this subunit], HLA-DQB1 [PDB; PDB:1jk8]
3. Class II MHC: [this subunit], HLA-DOB [SIGNOR]
4. Class II MHC: [this subunit], HLA-DMB [SIGNOR]
5. Class II MHC: [this subunit], HLA-DPB1 [SIGNOR]
6. Class II MHC: [this subunit], HLA-DQB2 [SIGNOR]
7. Class II MHC: [this subunit], HLA-DRB4 [SIGNOR]
8. Class II MHC: [this subunit], HLA-DRB3 [SIGNOR]
9. Class II MHC: [this subunit], HLA-DRB5 [SIGNOR]
10. [this subunit] x2, CD74 x2, Q5Y7D3 x2 [PDB; PDB:5ksu, PDB:5ksv]
11. [this subunit] x2, Q5Y7D3 x2 [PDB; PDB:6xp6, PDB:7sg1, PDB:7sg2]
12. Class II MHC: [this subunit] x2, HLA-DQB1 x2 [PDB, SIGNOR; PDB:1s9v]
13. [this subunit] x3, HLA-DQB1 x3, CD74 x3 [CFinder, Compleat, PDB; PDB:8vsp]
14. O19712 x2, [this subunit] x2 [PDB; PDB:8w84, PDB:6mff, PDB:8w85, PDB:6mfg, PDB:8w83, PDB:6u3m, PDB:6u3n, PDB:9ejg]

Subunit: HLA-DQA1